Organism: Mus musculus
Source: TRRUST v2
Content: regulatory links found by sentence-based text mining and checked by hand

Activated targets (4):
- Acta2 (actin alpha 2, smooth muscle, aorta): PMID 12663487
- Tcra (T cell receptor alpha chain): PMID 12566462
- Ptcra (pre T cell antigen receptor alpha): PMID 11490000, 11581319
- Myog (myogenin): PMID 16847330

Targets, direction not stated (3):
- Cldn4 (claudin 4): PMID 21325057
- Smarcc1 (SWI/SNF related BAF chromatin remodeling complex subunit C1): PMID 15016815
- Id2 (inhibitor of DNA binding 2): PMID 7589553

Transcription factor: Tcf12 (transcription factor 12)
